Folate Metabolism in Salmonella pan-reactome
Subsystem of iYS1720, a genome-scale metabolic model of Salmonella pan-reactome. It holds 6 reactions and 7 genes.

1. Glycolaldehyde dehydrogenase, EC 1.2.1.21
   Glycolaldehyde + H2O + NAD+ → Glycolate + 2 H+ + NADH  (cytosol)

2. Glycine Cleavage System, EC 1.4.4.2, 1.8.1.4, 2.1.2.10
   Glycine + NAD+ + 5,6,7,8-Tetrahydrofolate → CO2 + 5,10-Methylenetetrahydrofolate + NADH + Ammonium  (cytosol)
   Genes: GcvH and GcvP and GcvT and LpdA

3. Methylenetetrahydrofolate dehydrogenase (NADP), EC 1.5.1.5
   5,10-Methylenetetrahydrofolate + NADP+ ⇌ 5,10-Methenyltetrahydrofolate + NADPH  (cytosol)
   Genes: FolD

4. Methenyltetrahydrofolate cyclohydrolase, EC 3.5.4.9, 1.5.1.15
   H2O + 5,10-Methenyltetrahydrofolate ⇌ 10-Formyltetrahydrofolate + H+  (cytosol)
   Genes: FolD

5. Formyltetrahydrofolate deformylase, EC 3.5.1.10
   10-Formyltetrahydrofolate + H2O → Formate + H+ + 5,6,7,8-Tetrahydrofolate  (cytosol)
   Genes: PurU

6. 5,10-methylenetetrahydrofolate reductase (NADH), EC 1.5.1.20
   2 H+ + 5,10-Methylenetetrahydrofolate + NADH → 5-Methyltetrahydrofolate + NAD+  (cytosol)
   Genes: MetF

Genes: GcvH, GcvP, GcvT, LpdA, FolD, MetF, PurU